Organism: Saccharomyces cerevisiae S288C
EC: 2.1.2.9
Location: Mitochondrion
General function: Involved in methionyl-tRNA formyltransferase activity
Specific function: Formylates methionyl-tRNA in mitochondria

Pathways
One carbon pool by folate (ec00670)

Reactions
N10-Formyl-THF + Met-tRNA(Met) => 5,6,7,8-Tetrahydrofolic acid + fMet-tRNA(fMet) + hydron

Metabolites
N10-Formyl-THF; Tetrahydrofolic acid; 5,6,7,8-Tetrahydrofolic acid; 10-Formyltetrahydrofolic acid; hydron; water

Gene Ontology
Function: catalytic activity; transferase activity; transferase activity, transferring one-carbon groups; methyltransferase activity; glycine hydroxymethyltransferase activity; hydroxymethyl-, formyl- and related transferase activity; methionyl-tRNA formyltransferase activity
Process: metabolic process; biosynthetic process; macromolecule biosynthetic process; cellular macromolecule biosynthetic process; translation

References
PMID 1332308, PMID 7813418, PMID 10781559, PMID 14562095, PMID 14562106, PMID 14576278

Protein: Methionyl-tRNA formyltransferase, mitochondrial (FMT1, YBL013W, UniProt P32785); also called MtFMT